Gautam2020-Metabolic network of Thermotoga sp. Strain RQ7 (BioModels BIOMD0000001092): Nitrogen metabolism
Organism: Thermotoga sp. RQ7
6 reactions and 4 genes.
The model assigns no subsystems; reactions are grouped by the KEGG pathway of their KEGG reaction, so a group may be only a fragment of its pathway.

- CO2 + H2O <-> H + Bicarbonate in the cytosol. HCO3 equilibration reaction (EC 4.2.1.1), spontaneous (no gene).
- 2_Oxoglutarate + L-Glutamine + H + NADPH -> 2 L-Glutamate + NADP in the cytosol. Glutamate synthase (NADPH) (EC 1.4.1.13), encoded by TRQ7_RS02820 or TRQ7_RS08885.
- L-Glutamate + H2O + NADP <-> 2_Oxoglutarate + H + NADPH + Ammonium in the cytosol. Glutamate dehydrogenase (NADP) (EC 1.4.1.13, 1.4.1.3, 1.4.1.4), no gene assigned.
- L-Glutamate + H2O + NAD <-> 2_Oxoglutarate + H + NADH; Nicotinamide adenine dinucleotide - reduced + Ammonium in the cytosol. Glutamate dehydrogenase (NAD) (EC 1.4.1.3, 1.4.1.2, 1.4.1.4), encoded by TRQ7_RS09085.
- L-Glutamate + H2O + NAD <-> 2_Oxoglutarate + 2 H + NADH; Nicotinamide adenine dinucleotide - reduced + Ammonium in the cytosol. Glutamate dehydrogenase (NAD) (EC 1.4.1.3, 1.4.1.2, 1.4.1.4), no gene assigned.
- ATP + L-Glutamate + Ammonium -> ADP + L-Glutamine + H + Phosphate in the cytosol. Glutamine synthetase (EC 6.3.1.2), encoded by TRQ7_RS09360.